# L10_leader regulon

Organism: Lactobacillus delbrueckii subsp. bulgaricus ATCC BAA-365
Source: RegPrecise 3
Regulator type: RNA regulatory element
Size: 2 genes in 1 operons
Method: comparative genomics reconstruction; positions are relative to the first gene's start codon

Regulated operons:
Operon rplJ-rplL
  Element: AGATAAAGTAAATTT... at -164 (score 69.3)
  rplJ (LBUL_1537): 50S ribosomal protein L10
  rplL (LBUL_1536): LSU ribosomal protein L7/L12 (P1/P2)

Biological process: Ribosome biogenesis
Regulator family: RF00557
Regulog: L10_leader - Lactobacillaceae
